Organism: Bacillus subtilis subsp. subtilis str. 168
Source: Abasy Atlas

Activated targets (2):
- blt (BSU26590), multidrug resistance protein 2: weak evidence
- bltD (BSU26600), spermine/spermidine acetyltransferase: weak evidence

Regulon: bltR regulon
Regulator gene: BSU26580, transcriptional regulator (polyamine metabolism)
